Transport, chloroplast in an organism that the file does not name
Subsystem of OptFlux repository model iLB1027, a genome-scale metabolic model of an organism that the file does not name. It holds 64 reactions and 17 genes.
The model file names no subsystems; reactions are grouped by the subsystem or pathway that their identifiers have in BiGG, VMH, KEGG or MetaCyc, so a group may be only a fragment of its pathway.

- ATP [chloroplast] + CTP [cytoplasm] <-> ATP [cytoplasm] + CTP [chloroplast]. Plastid nucleotide transporter (CTP/ATP antiport), encoded by G_305841.
- 3-Phosphoadenylyl sulfate [chloroplast] -> 3-Phosphoadenylyl sulfate [cytoplasm]. 3-Phosphoadenylyl sulfate transport out of chloroplast into the cytosol, no gene assigned.
- Anthranilate [cytoplasm] <-> Anthranilate [chloroplast]. Anthranilate transport via diffusion, chloroplast, no gene assigned.
- ADP [cytoplasm] + ATP [chloroplast] -> ATP [cytoplasm] + ADP [chloroplast]. ADP/ATP antiport, chloroplast, encoded by G_305841. Closed in the default model.
- 1,4-Dihydroxy-2-naphthoate [peroxisome] <-> 1,4-Dihydroxy-2-naphthoate [chloroplast]. 1,4-Dihydroxy-2-naphthoate transport from peroxisome to plastid, no gene assigned.
- Phosphate [chloroplast] + 6-Phospho-D-gluconate [cytoplasm] <-> 6-Phospho-D-gluconate [chloroplast] + Phosphate [cytoplasm]. 6-Phosphogluconate: Pi antiporter, no gene assigned.
- All-trans-Nonaprenyl diphosphate [mitochondrion] <-> All-trans-Nonaprenyl diphosphate [chloroplast]. Nonaprenyl diphosphate transport between mitochonria and plastid, no gene assigned.
- 2-Oxobutanoate [cytoplasm] <-> 2-Oxobutanoate [chloroplast]. 2-Oxobutanoate transport, chloroplast, no gene assigned.
- H+ [cytoplasm] + Phosphate [cytoplasm] <-> H+ [chloroplast] + Phosphate [chloroplast]. Phosphate transport, chloroplast, encoded by G_305770.
- 5-Deoxyadenosine [chloroplast] -> 5"-Deoxyadenosine [cytoplasm]. 5"-Deoxyadenosine transport from the chloroplast to the cytosol, no gene assigned.
- S-Adenosyl-L-methionine [cytoplasm] -> S-Adenosyl-L-methionine [chloroplast]. S-adenosyl methionine transport from the cytosol to the plastid, encoded by G_311074.
- UDP [chloroplast] -> UDP [cytoplasm]. UDP transport from chloroplast to the cytosol, no gene assigned.
- Pyridoxal phosphate [cytoplasm] <-> Pyridoxal phosphate [chloroplast]. Pyridoxal-5-phosphate transport between plastid and cytosol, no gene assigned.
- Lipoamide [cytoplasm] -> Lipoamide [chloroplast]. Lipoamide transport from the cytosol to the chloroplast, no gene assigned.
- 3-beta-D-Galactosyl-sn-glycerol [chloroplast] <-> 3-beta-D-Galactosyl-sn-glycerol [cytoplasm]. Glycerol-3-galactose transport to cytosol from plastid, no gene assigned.
- L-Phenylalanine [chloroplast] + H+ [chloroplast] <-> H+ [cytoplasm] + L-Phenylalanine [cytoplasm]. Amino acid transporter (Phe-L), chloroplast, encoded by G_307217 or G_305002.
- Pyridoxine phosphate [cytoplasm] -> Pyridoxine phosphate [chloroplast]. Pyridoxine phosphate transport from the cytosol to the chloroplast, no gene assigned.
- 4-Methyl-2-oxopentanoate [cytoplasm] <-> 4-Methyl-2-oxopentanoate [chloroplast]. 4-Methyl-2-oxopentanoate transport, chloroplast, no gene assigned.
- Glyoxylate [chloroplast] -> Glyoxylate [cytoplasm]. Glyoxylate transport from chloroplast to the cytosol, no gene assigned.
- GTP [cytoplasm] -> GTP [chloroplast]. GTP transport from cytosol to the chloroplast, no gene assigned.
- Dehydroascorbate [thylakoid lumen] -> Dehydroascorbate [chloroplast]. Dehydroascorbate exchange, thylakoid, no gene assigned.
- Chloride [cytoplasm] + H+ [mitochondrion] <-> H+ [cytoplasm] + Chloride [mitochondrion]. Chloride:proton antiporter (2:1), encoded by G_300695.
- H+ [chloroplast] + Chloride [cytoplasm] <-> H+ [cytoplasm] + Chloride [chloroplast]. Chloride:proton antiporter (2:1), encoded by G_305366.
- L-Cysteine [chloroplast] + H+ [chloroplast] <-> H+ [cytoplasm] + L-Cysteine [cytoplasm]. Amino acid transporter (Cys-L), chloroplast, encoded by G_307217 or G_305002.
- 3-Carboxy-4-methyl-2-oxopentanoate [cytoplasm] <-> 3-Carboxy-4-methyl-2-oxopentanoate [chloroplast]. 3-Carboxy-4-methyl-2-oxopentanoate transport, chloroplast, no gene assigned.
- Thiamine [chloroplast] -> Thiamine [cytoplasm]. Thiamine transport to the cytosol from the plastid, no gene assigned.
- (S)-3-Methyl-2-oxopentanoic acid [cytoplasm] <-> (S)-3-Methyl-2-oxopentanoic acid [chloroplast]. 3-Methyl-2-oxopentanoate transport, chloroplast, no gene assigned.
- Thiamin triphosphate [cytoplasm] -> Thiamin triphosphate [chloroplast]. THMPPP transport from the cytosol to the chloroplast, no gene assigned.
- Thiamin diphosphate [cytoplasm] -> Thiamin diphosphate [chloroplast]. Thiamine diphosphate transport from the cytosol to the plastid, no gene assigned.
- 3-(6-O-alpha-D-galactosyl-beta-D-Galactosyl)-sn-glycerol [chloroplast] <-> 3-(6-O-alpha-D-galactosyl-beta-D-Galactosyl)-sn-glycerol [cytoplasm]. Glycerol-3-digalactose transport to cytosol from plastid, no gene assigned.
- Flavin mononucleotide [cytoplasm] -> Flavin mononucleotide [chloroplast]. FMN transport from the cytosol to the plastid, no gene assigned.
- 5-Amino-1-(5-phospho-D-ribosyl)imidazole [cytoplasm] <-> 5-Amino-1-(5-phospho-D-ribosyl)imidazole [chloroplast]. 5-Amino-1-(5-phospho-D-ribosyl)imidazole transport between the cytosol and chloroplast, no gene assigned.
- Photon [cytoplasm] -> Photon [chloroplast]. Photon transport, chloroplast, no gene assigned.
- 4-Amino-5-hydroxymethyl-2-methylpyrimidine [cytoplasm] <-> 4-Amino-5-hydroxymethyl-2-methylpyrimidine [chloroplast]. 4-amino-5-hydroxymethyl-2-methylpyrimidine transport between plastid and cytosol, no gene assigned.
- D-Ribulose 5-phosphate [cytoplasm] + Phosphate [chloroplast] <-> D-Ribulose 5-phosphate [chloroplast] + Phosphate [cytoplasm]. Ribulose-5-phosphate: Pi antiporter, no gene assigned.
- Phosphate [chloroplast] + D-Xylulose 5-phosphate [cytoplasm] <-> D-Xylulose 5-phosphate [chloroplast] + Phosphate [cytoplasm]. Xylulose-5-phosphate: Pi antiporter, no gene assigned.
- Sulfate [cytoplasm] + 2 H+ [cytoplasm] <-> Sulfate [chloroplast] + 2 H+ [chloroplast]. Sulfate transport, chloroplast, no gene assigned.
- L-Lysine [chloroplast] + H+ [chloroplast] <-> H+ [cytoplasm] + L-Lysine [cytoplasm]. Amino acid transporter (Lys-L), chloroplast, encoded by G_310877.
- myo-Inositol [chloroplast] -> myo-Inositol [cytoplasm]. myo-Inositol transport from chloroplast to the cytosol, no gene assigned.
- UTP [cytoplasm] -> UTP [chloroplast]. UTP transport from cytosol to the chloroplast, no gene assigned.
- Biliverdin [cytoplasm] -> Biliverdin [chloroplast]. Biliverdin transport from cytosol to the chloroplast, no gene assigned.
- UDP-6-sulfoquinovose [chloroplast] -> UDP-6-sulfoquinovose [cytoplasm]. UDP-6-sulfoquinovose, no gene assigned.
- 1D-myo-Inositol 3-phosphate [cytoplasm] -> 1D-myo-Inositol 3-phosphate [chloroplast]. 1D-myo-Inositol 3-phosphate transport from the cytosol to the chloroplast, no gene assigned.
- Ornithine [cytoplasm] <-> Ornithine [chloroplast]. Ornithine transport from the cytosol to the chloroplast, no gene assigned.
- ADP [cytoplasm] + H+ [cytoplasm] <-> H+ [chloroplast] + ADP [chloroplast]. ADP:H+ symporter, chloroplast, encoded by G_303048.
- Uroporphyrinogen III [chloroplast] -> Uroporphyrinogen III [cytoplasm]. Uroporphyrinogen III transport out of chloroplast into the cytosol, no gene assigned.
- L-Methionine [chloroplast] -> L-Methionine [cytoplasm]. L-methionine transport from chloroplast to the cytosol, no gene assigned.
- Adenylyl sulfate [cytoplasm] <-> Adenylyl sulfate [chloroplast]. Adenosine 5"-phosphosulfate transport, chloroplast, no gene assigned.
- Biotin [cytoplasm] -> Biotin [chloroplast]. Biotin transport from the cytosol to the plastid, no gene assigned.
- L-Ascorbate [cytoplasm] <-> L-Ascorbate [chloroplast]. Ascorbate transport between plastid and cytosol, no gene assigned.
- L-Ascorbate [chloroplast] -> L-Ascorbate [thylakoid lumen]. Ascorbate exchange, thylakoid, no gene assigned.
- 2-Phospho-D-glycerate [cytoplasm] + Phosphate [chloroplast] <-> 2-Phospho-D-glycerate [chloroplast] + Phosphate [cytoplasm]. Phosphoglycerate: Pi antiporter, chloroplast, encoded by ((G_307006 or G_305437) or G_308968) or G_303313.
- Chorismate [cytoplasm] <-> Chorismate [chloroplast]. Chorismate transport via diffusion, chloroplast, no gene assigned.
- Coproporphyrinogen III [cytoplasm] -> Coproporphyrinogen III [chloroplast]. Coproporphyrinogen III transport from the cytosol to the chloroplast, no gene assigned.
- Hydrogen sulfide [chloroplast] -> Hydrogen sulfide [cytoplasm]. Hydrogen sulfide diffusion between the cytosol and chloroplast, no gene assigned.
- 1-(5Z,8Z,11Z,14Z,17Z)-Eicosapentaenoyl-sn-glycerol-3-phosphate [cytoplasm] -> 1-5,8,11,14,17-Icosapentaenoyl-sn-glycerol-3-phosphate [chloroplast]. 1-EPA-2-lysophosphatic acid transport to plastid from cytoplasm, no gene assigned.
- alpha-D-Ribose 1-phosphate [cytoplasm] -> alpha-D-Ribose 1-phosphate [chloroplast]. alpha-D-Ribose 1-phosphate transport from the cytosol to the chloroplast, no gene assigned.
- Sodium cation [chloroplast] + L-Asparagine [chloroplast] <-> L-Asparagine [cytoplasm] + Sodium cation [cytoplasm]. Asparagine:Na+ symporter, chloroplast, encoded by G_305039.
- L-Valine [chloroplast] + Sodium cation [chloroplast] <-> Sodium cation [cytoplasm] + L-Valine [cytoplasm]. Amino acid transporter (Val-L), chloroplast, encoded by G_310877.
- Sodium cation [cytoplasm] + Pyruvate [cytoplasm] <-> Sodium cation [chloroplast] + Pyruvate [chloroplast]. Sodium-dependent pyruvate transporter, chloroplast, encoded by G_303775.
- Sodium cation [chloroplast] + L-Alanine [chloroplast] <-> Sodium cation [cytoplasm] + L-Alanine [cytoplasm]. Alanine:Na+ symporter, chloroplast, encoded by G_305039 or G_302456.
- Bicarbonate [cytoplasm] + Sodium cation [cytoplasm] <-> Sodium cation [chloroplast] + Bicarbonate [chloroplast]. Na/HCO3 cotransport, chloroplast, encoded by G_305910.
- Sodium cation [chloroplast] + L-Isoleucine [chloroplast] <-> Sodium cation [cytoplasm] + L-Isoleucine [cytoplasm]. Amino acid transporter (Ile-L), chloroplast, encoded by G_307217 or G_305002.
- Sodium cation [chloroplast] + L-Leucine [chloroplast] <-> Sodium cation [cytoplasm] + L-Leucine [cytoplasm]. Amino acid transporter (Leu-L), chloroplast, encoded by G_307217 or G_305002.

Genes: G_305841, G_305770, G_311074, G_305039, G_307217, G_305002, G_300695, G_305366, G_310877, G_303775, G_302456, G_305910, G_303048, G_307006, G_305437, G_308968, G_303313